Organism: Mus musculus
Source: miRTarBase
Content: experimentally tested microRNA to target interactions; genes are those of the organism named

Weak evidence from HITS-CLIP, PMID 19536157 (56):
Acsm2 Adamts14 Adgra1 Adra1b Ca10 Cd33 Clec7a D630045J12Rik Efcab14 Eogt Gna13 Hoxc8 Iffo2 Kcnc1 Lhx6 Lpp Magee2 Mrgpre Napb Ncam1 Nr4a2 Pcdh17 Phactr3 Pik3r5 Pirt
Prelid3a Prex2 Psd3 Ptprb Ptpre Rab11fip1 Rab3c Rara Rassf2 Reps2 Rorb Sfrp1 Shisa6 Slc22a8 Slc31a2 Slc7a1 Ssr1 Steap2 Stk10 Tacr1 Tbx15 Tns4 Trp53i11 Tspan18 Uncx
Vps37a Xpr1 Zfand2a Zfp39 Zfp488 Znrf3

Weak evidence from HITS-CLIP, PMID 21258322 (54):
- Foxk1 (forkhead box K1)
- Rasal2 (RAS protein activator like 2)
- Lrrc32 (leucine rich repeat containing 32)
- Rab9b (RAB9B, member RAS oncogene family)
- Zfp92 (zinc finger protein 92)
- 4921509C19Rik (RIKEN cDNA 4921509C19 gene)
- Vps33b (vacuolar protein sorting 33B)
- Ly96 (lymphocyte antigen 96)
- Nfat5 (nuclear factor of activated T cells 5)
- Tyw3 (tRNA-yW synthesizing protein 3 homolog (S. cerevisiae))
- Tgfb2 (transforming growth factor, beta 2)
- Tmem132b (transmembrane protein 132B)
- Snap23 (synaptosomal-associated protein 23)
- Kcnip3 (Kv channel interacting protein 3, calsenilin)
- Gdpgp1 (GDP-D-glucose phosphorylase 1)
- Epas1 (endothelial PAS domain protein 1)
- Sike1 (suppressor of IKBKE 1)
- Fsd1l (fibronectin type III and SPRY domain containing 1-like)
- Commd7 (COMM domain containing 7)
- Tmod2 (tropomodulin 2)
- Iars1 (isoleucyl-tRNA synthetase 1)
- B4galt6 (UDP-Gal:betaGlcNAc beta 1,4-galactosyltransferase, polypeptide 6)
- Tmem236 (transmembrane protein 236)
- Acot2 (acyl-CoA thioesterase 2)
- Baz2b (bromodomain adjacent to zinc finger domain, 2B)
- Samd7 (sterile alpha motif domain containing 7)
- Nbeal1 (neurobeachin like 1)
- Dmd (dystrophin, muscular dystrophy)
- Fam107a (family with sequence similarity 107, member A)
- Trim65 (tripartite motif-containing 65)
- Neurod2 (neurogenic differentiation 2)
- Pstpip2 (proline-serine-threonine phosphatase-interacting protein 2)
- Snai2 (snail family zinc finger 2)
- Jarid2 (jumonji and AT-rich interaction domain containing 2)
- Aptx (aprataxin)
- Bend3 (BEN domain containing 3)
- C5ar2 (complement component 5a receptor 2)
- Lcp2 (lymphocyte cytosolic protein 2)
- Psd2 (pleckstrin and Sec7 domain containing 2)
- Dhdh (dihydrodiol dehydrogenase)
- Mylk4 (myosin light chain kinase family, member 4)
- St18 (suppression of tumorigenicity 18)
- Sema6a (sema domain, transmembrane domain (TM), and cytoplasmic domain, (semaphorin) 6A)
- Fbxl17 (F-box and leucine-rich repeat protein 17)
- Dzank1 (double zinc ribbon and ankyrin repeat domains 1)
- Zfp607b (zinc finger protein 607B)
- Insig2 (insulin induced gene 2)
- Snap25 (synaptosomal-associated protein 25)
- Ascl4 (achaete-scute family bHLH transcription factor 4)
- Slc5a8 (solute carrier family 5 (iodide transporter), member 8)
- Asxl2 (ASXL transcriptional regulator 2)
- Iqgap2 (IQ motif containing GTPase activating protein 2)
- Ubtf (upstream binding transcription factor, RNA polymerase I)
- Mbnl3 (muscleblind like splicing factor 3)

Weak evidence from HITS-CLIP, PMID 23142080 (28):
- Bnc2 (basonuclin zinc finger protein 2)
- Calcr (calcitonin receptor)
- Cdk13 (cyclin dependent kinase 13)
- Ddx6 (DEAD-box helicase 6)
- Dgkg (diacylglycerol kinase, gamma)
- Egfl6 (EGF-like-domain, multiple 6)
- Epha4 (Eph receptor A4)
- Fblim1 (filamin binding LIM protein 1)
- Gm14326 (predicted gene 14326)
- Igsf11 (immunoglobulin superfamily, member 11)
- Lnpk (lunapark, ER junction formation factor)
- Mapkbp1 (mitogen-activated protein kinase binding protein 1)
- Mocs1 (molybdenum cofactor synthesis 1)
- Nab2 (Ngfi-A binding protein 2)
- Nedd4l (neural precursor cell expressed, developmentally down-regulated gene 4-like)
- Opcml (opioid binding protein/cell adhesion molecule-like)
- Pld5 (phospholipase D family member 5)
- Prdm12 (PR domain containing 12)
- Prss42 (serine protease 42)
- Rsph4a (radial spoke head 4 homolog A (Chlamydomonas))
- Smarca2 (SWI/SNF related BAF chromatin remodeling complex subunit ATPase 2)
- Sox1 (SRY (sex determining region Y)-box 1)
- Tbc1d30 (TBC1 domain family, member 30)
- Tmem245 (transmembrane protein 245)
- Vdr (vitamin D (1,25-dihydroxyvitamin D3) receptor)
- Xk (X-linked Kx blood group antigen, Kell and VPS13A binding protein)
- Zfhx3 (zinc finger homeobox 3)
- Zfp931 (zinc finger protein 931)

Weak evidence from HITS-CLIP, PMID 23597149 (155):
Abcc9 Ackr4 Adamts17 Akap10 Ap1ar Asb13 Atp2b3 Barhl2 Bcl2 Bcl2l11 Cacna2d2 Camk1d Cask Casp8 Cd2ap Cd4 Cdh12 Ceacam1 Cer1 Chst2 Clvs1 Cnih3 Cntn3 Cox15 Creg2
Csf2ra Cxcl15 Dhfr Dmrta1 Dnaaf5 Dnase1l3 Dnlz Draxin Ebf3 Elfn1 Elovl6 Epha7 Fam169b Fbrs Flrt1 Frmd5 Gatc Gfra2 Gm14137 Gm4841 Gnal Gria3 Grid1 Grik3 Has2
Havcr2 Hpca Ifi44 Igf2 Iglon5 Il18r1 Itga11 Itga9 Kank2 Kcnj16 Kif1a L1cam Lbp Lifr Lin7a Lrrc61 Lrrn4cl Ly6g6c Mafb Man2a2 Map3k7 Mapk11 Mcidas Mdm2 Micall1
Mlec Mon1b Mup18 Nab1 Nat8l Ncan Ngfr Nkx2-9 Nmnat2 Npr3 Nrbp2 Nsun3 Nwd1 Oxtr Pacsin2 Pappa2 Pcdh10 Pclo Pdxk Pgm5 Plcb1 Podn Ppp1r16b Ppp1r1c Prdm8
Proser3 Prrc2b Rfx3 Rhou Rnasel Rpusd2 Runx1 Runx1t1 Runx3 Saa4 Scd3 Sh2d2a Shroom3 Sim1 Ski Slc1a2 Slc25a12 Slc25a21 Slc39a14 Slc6a17 Slc6a6 Slc8a1 Slc8a3 Smo Snx12
Sp9 Srgap3 St8sia1 Stxbp4 Stxbp5l Supt7l Syn3 Tacr2 Tfap2b Thsd4 Tmco1 Tmem151b Tmem47 Tnfrsf13c Trpc7 Trpm3 Unc13b Unc5d Unc93a Urb2 Wars2 Wdr46 Wrn Xrcc3 Zeb2
Zfp248 Zfp329 Zfp449 Zfp641 Zscan29

Weak evidence from HITS-CLIP, PMID 25083871 (116):
- Acss1 (acyl-CoA synthetase short-chain family member 1)
- Adarb2 (adenosine deaminase, RNA-specific, B2)
- Ado (2-aminoethanethiol dioxygenase)
- Agtrap (angiotensin II, type I receptor-associated protein)
- Akap7 (A kinase anchor protein 7)
- Ank2 (ankyrin 2, brain)
- Apba1 (amyloid beta precursor protein binding family A member 1)
- Aplnr (apelin receptor)
- Appl1 (adaptor protein, phosphotyrosine interaction, PH domain and leucine zipper containing 1)
- Asah2 (N-acylsphingosine amidohydrolase 2)
- Asap3 (ArfGAP with SH3 domain, ankyrin repeat and PH domain 3)
- Atxn1 (ataxin 1)
- Bltp3b (bridge-like lipid transfer protein family member 3B)
- Calcoco1 (calcium binding and coiled coil domain 1)
- Cap2 (cyclase associated actin cytoskeleton regulatory protein 2)
- Ccdc85a (coiled-coil domain containing 85A)
- Ccna2 (cyclin A2)
- Ccpg1 (cell cycle progression 1)
- Cd1d1 (CD1d1 antigen)
- Cd274 (CD274 antigen)
- Cd28 (CD28 antigen)
- Cdh20 (cadherin 20)
- Cdk7 (cyclin dependent kinase 7)
- Cds2 (CDP-diacylglycerol synthase 2)
- Ceacam18 (CEA cell adhesion molecule 18)
- Chrnb4 (cholinergic receptor, nicotinic, beta polypeptide 4)
- Chrnd (cholinergic receptor, nicotinic, delta polypeptide)
- Cnksr2 (connector enhancer of kinase suppressor of Ras 2)
- Cradd (CASP2 and RIPK1 domain containing adaptor with death domain)
- D630003M21Rik (RIKEN cDNA D630003M21 gene)
- Drp2 (dystrophin related protein 2)
- E2f8 (E2F transcription factor 8)
- Ece1 (endothelin converting enzyme 1)
- Ehd3 (EH-domain containing 3)
- Ehhadh (enoyl-Coenzyme A, hydratase/3-hydroxyacyl Coenzyme A dehydrogenase)
- Entpd1 (ectonucleoside triphosphate diphosphohydrolase 1)
- Etv3 (ets variant 3)
- Evi2b (ecotropic viral integration site 2b)
- Fech (ferrochelatase)
- Flnb (filamin, beta)
- Frk (fyn-related kinase)
- Gabpb2 (GA repeat binding protein, beta 2)
- Gcnt4 (glucosaminyl (N-acetyl) transferase 4, core 2 (beta-1,6-N-acetylglucosaminyltransferase))
- Gfod1 (glucose-fructose oxidoreductase domain containing 1)
- Gfpt1 (glutamine fructose-6-phosphate transaminase 1)
- Gnb4 (guanine nucleotide binding protein (G protein), beta 4)
- Gramd1c (GRAM domain containing 1C)
- Greb1 (gene regulated by estrogen in breast cancer protein)
- Grk3 (G protein-coupled receptor kinase 3)
- Gtf2h2 (general transcription factor II H, polypeptide 2)
- Hif1an (hypoxia-inducible factor 1, alpha subunit inhibitor)
- Hspb7 (heat shock protein family B (small) member 7)
- Htt (huntingtin)
- Igf1r (insulin-like growth factor I receptor)
- Ildr2 (immunoglobulin-like domain containing receptor 2)
- Insr (insulin receptor)
- Kcnj1 (potassium inwardly-rectifying channel, subfamily J, member 1)
- Klhl13 (kelch-like 13)
- Klhl23 (kelch-like 23)
- Kmt5b (lysine methyltransferase 5B)
- Krt222 (keratin 222)
- Lrtm2 (leucine-rich repeats and transmembrane domains 2)
- Ltf (lactotransferrin)
- Maf (MAF bZIP transcription factor)
- Man1c1 (mannosidase, alpha, class 1C, member 1)
- Mavs (mitochondrial antiviral signaling protein)
- Mfap3l (microfibrillar-associated protein 3-like)
- Ms4a5 (membrane-spanning 4-domains, subfamily A, member 5)
- Mtmr12 (myotubularin related protein 12)
- Muc13 (mucin 13, epithelial transmembrane)
- Nat8f2 (N-acetyltransferase 8 (GCN5-related) family member 2)
- Nat8f4 (N-acetyltransferase 8 (GCN5-related) family member 4)
- Neu1 (neuraminidase 1)
- Nfatc1 (nuclear factor of activated T cells, cytoplasmic, calcineurin dependent 1)
- Nid1 (nidogen 1)
- Nkap (NFKB activating protein)
- Nqo2 (N-ribosyldihydronicotinamide quinone reductase 2)
- Nxpe3 (neurexophilin and PC-esterase domain family, member 3)
- Oacyl (O-acyltransferase like)
- Onecut2 (one cut domain, family member 2)
- Oprm1 (opioid receptor, mu 1)
- Oxsm (3-oxoacyl-ACP synthase, mitochondrial)
- P4ha3 (procollagen-proline, 2-oxoglutarate 4-dioxygenase (proline 4-hydroxylase), alpha polypeptide III)
- Pdcd4 (programmed cell death 4)
- Pogk (pogo transposable element with KRAB domain)
- Prkcd (protein kinase C, delta)
- Prkci (protein kinase C, iota)
- Ptgdr (prostaglandin D receptor)
- Pura (purine rich element binding protein A)
- Rab6b (RAB6B, member RAS oncogene family)
- Rabgap1 (RAB GTPase activating protein 1)
- Rasa2 (RAS p21 protein activator 2)
- Rgs9bp (regulator of G-protein signalling 9 binding protein)
- Rhobtb1 (Rho-related BTB domain containing 1)
- Scn2a (sodium channel, voltage-gated, type II, alpha)
- Sema5a (sema domain, seven thrombospondin repeats (type 1 and type 1-like), transmembrane domain (TM) and short cytoplasmic domain, (semaphorin) 5A)
- Sema5b (sema domain, seven thrombospondin repeats (type 1 and type 1-like), transmembrane domain (TM) and short cytoplasmic domain, (semaphorin) 5B)
- Six4 (sine oculis-related homeobox 4)
- Slc17a5 (solute carrier family 17 (anion/sugar transporter), member 5)
- Slc24a2 (solute carrier family 24 (sodium/potassium/calcium exchanger), member 2)
- Slc30a10 (solute carrier family 30, member 10)
- Slc4a4 (solute carrier family 4 (anion exchanger), member 4)
- Smpd4 (sphingomyelin phosphodiesterase 4)
- Synj2bp (synaptojanin 2 binding protein)
- Syt15 (synaptotagmin XV)
- Tbx22 (T-box 22)
- Terf2ip (telomeric repeat binding factor 2, interacting protein)
- Tet2 (tet methylcytosine dioxygenase 2)
- Tiprl (TIP41, TOR signalling pathway regulator-like (S. cerevisiae))
- Tmem26 (transmembrane protein 26)
- Vsnl1 (visinin-like 1)
- Zfp169 (zinc finger protein 169)
- Zfp46 (zinc finger protein 46)
- Zfp68 (zinc finger protein 68)
- Zfp691 (zinc finger protein 691)
- Zfp74 (zinc finger protein 74)

microRNA: mmu-miR-466d-5p
